Reaction: ATP:GTP adenylyltransferase (cyclizing)
KEGG reaction R10462

Equation
ATP + GTP <=> 2 Diphosphate + Cyclic GMP-AMP

Compounds
ATP (C00002, C10H16N5O13P3)
Diphosphate (C00013, H4P2O7)
GTP (C00044, C10H16N5O14P3)
Cyclic GMP-AMP (C20640, C20H24N10O13P2)

Enzymes
cyclic GMP-AMP synthase (EC 2.7.7.86)

Cross-references
RHEA: 42067
